An enzyme

[Reaction]
  cis-aconitate = itaconate + CO2

[Reactions in KEGG]
  cis-Aconitate <=> Itaconate + CO2 (R02243)

[Substrates]
  cis-aconitate

[Products]
  itaconate; CO2

[Pathways]
  C5-Branched dibasic acid metabolism (map00660)
  Metabolic pathways (map01100)

The enzyme described above: cis-aconitate decarboxylase
EC 4.1.1.6
Class: Lyases > Carbon-carbon lyases > Carboxy-lyases
Systematic name: cis-aconitate carboxy-lyase (itaconate-forming)
Also called: cis-aconitic decarboxylase; cis-aconitate carboxy-lyase; CAD1 (gene name); IRG1 (gene name)

[Comment]
  The enzyme has been characterized from the fungus Aspergillus terreus and from human macrophages. cf. EC 4.1.1.113, trans-aconitate decarboxylase.

[Orthologs]
  aconitate decarboxylase (IRG1, K17724): human ACOD1

[History]
  EC 4.1.1.6 created 1961, modified 2018

[References]
  BENTLEY R and THIESSEN CP. Biosynthesis of itaconic acid in Aspergillus terreus.  III.  The properties and reaction mechanism of cis-aconitic acid decarboxylase. J Biol Chem 226:703-20 (1957) PMID:13438855
  Dwiarti L et al. Purification and characterization of cis-aconitic acid decarboxylase from Aspergillus terreus TN484-M1. J Biosci Bioeng 94:29-33 (2002) PMID:16233265
  Kanamasa S et al. Cloning and functional characterization of the cis-aconitic acid decarboxylase (CAD) gene from Aspergillus terreus. Appl Microbiol Biotechnol 80:223-9 (2008) PMID:18584171
  Michelucci A et al. Immune-responsive gene 1 protein links metabolism to immunity by catalyzing itaconic acid production. Proc Natl Acad Sci U S A 110:7820-5 (2013) PMID:23610393
